A logical model

Compartments: extracellular; cytosol

Species
- HRG: symbol S_2; in extracellular; fixed
- pertuzumab: symbol S_7; in extracellular; fixed. Drug pertuzumab
- EGF: symbol S_12; in extracellular; fixed. Epidermal growth factor UniProt ID: P01133 Gene Name: EGF Gene ID: 1950
- erlotinib: symbol S_14; in extracellular; fixed. Drug erlotinib
- trastuzumab: symbol S_16; in extracellular; fixed. Drug trastuzumab
- MEK1_2: symbol S_1; in cytosol; initial 0; levels 0-1. MAP2K1 = mitogen-activated protein kinase kinase 1 UniProt ID: Q02750 Gene Name: MAP2K1 Gene ID: 5604 MAP2K2 = mitogen-activated protein kinase kinase 2
- PDK1: symbol S_3; in cytosol; initial 0; levels 0-1. PDK1 = pyruvate dehydrogenase kinase, isozyme 1 UniProt ID: O15530 Gene Name: PDK1
- AKT: symbol S_4; in cytosol; initial 0; levels 0-1. v-akt murine thymoma viral oncogene homolog 1 [Homo sap
- PKCa: symbol S_5; in cytosol; initial 0; levels 0-1. Protein Kinase C, alpha UniProt ID: P17252
- mTOR: symbol S_6; in cytosol; initial 0; levels 0-1. Mammalian target of rapamycin UniProt ID: P42345 Gene Name: MTOR Gene ID: 2475
- PLCg: symbol S_8; in cytosol; initial 0; levels 0-1. PLCG1 = phospholipase C, gamma 1 UniProt ID: P19174
- ERBB2: symbol S_9; in cytosol; initial 0; levels 0-1. v-erb-b2 erythroblastic leukemia viral oncogene homolog 2, neuro/glioblastoma derived oncogene homolog (avian)
- ERK1_2: symbol S_10; in cytosol; initial 0; levels 0-1. Mitogen-activated protein kinase 3 (ERK1) UniProt ID: P27361 Gene Name: MAPK1 Gene ID: 55
- ERBB1: symbol S_11; in cytosol; initial 0; levels 0-1. Epidermal growth factor receptor
- ERBB3: symbol S_13; in cytosol; initial 0; levels 0-1. v-erb-b2 erythroblastic leukemia viral oncogene homolog 3 (avian) Receptor tyrosine-protein kinase erbB-3
- p70S6K: symbol S_15; in cytosol; initial 0; levels 0-1. Ribosomal protein S6 kinase, 70kDa, polypeptide 1 UniProt ID: P23443

Logical rules
- MEK1_2: level 1 if S_1 = 1 or S_11 = 1 or S_13 = 1 or S_9 = 1; otherwise 0
   inputs: ERBB2 (activates), MEK1_2 (activates), ERBB1 (activates), ERBB3 (activates)
   MEK1_2 positively regulates itself [1]. ERBB1 activates MEK1_2 [1, 2, 3, 4]. ERBB2 activates MEK1_2 [1, 3, 4]. ERBB3activates MEK1_2 [1, 3, 5].
- PDK1: level 1 if S_3 = 1 or S_11 = 1 or S_9 = 1 or S_13 = 1; otherwise 0
   inputs: ERBB2 (activates), ERBB1 (activates), PDK1 (activates), ERBB3 (activates)
   PDK1 activates itself [1]. ERBB1 activates PDK1 [1, 2, 3, 4, 5]. ERBB2
- AKT: level 1 if S_6 = 1 or S_3 = 1 or S_13 = 1 or S_4 = 1; otherwise 0
   inputs: AKT (activates), mTOR (activates), PDK1 (activates), ERBB3 (activates)
   AKT activates itself [1].  mTOR activates AKT [1, 6]. PDK1 activates AKT [1
- PKCa: level 1 if S_8 = 1 or S_5 = 1; otherwise 0
   inputs: PKCa (activates), PLCg (activates)
   PKCa activates itself [1]. PLCg activates PKCa [1, 2].
- mTOR: level 1 if S_4 = 1 or S_6 = 1; otherwise 0
   inputs: AKT (activates), mTOR (activates)
   mTOR positively regulates itself [1]. AKT activates mtor [1, 2]
- PLCg: level 1 if S_8 = 1 or S_11 = 1 or S_13 = 1 or S_9 = 1; otherwise 0
   inputs: ERBB2 (activates), ERBB1 (activates), PLCg (activates), ERBB3 (activates)
   PLCgamma activates itself [1]. ERBB1 activates PLCg [1, 2, 3]. ERBB2 activa
- ERBB2: level 1 if S_9 = 1 and not (S_14 = 1 or S_16 = 1 or S_7 = 1); otherwise 0
   inputs: pertuzumab (inhibits), erlotinib (inhibits), ERBB2 (activates), trastuzumab (inhibits)
   ERBB2 positively self-regulates [1]. The drug erlotinib inhibits ErbB2 [1, 2, 3].
- ERK1_2: level 1 if S_1 = 1 or S_3 = 1 or S_10 = 1 or S_13 = 1; otherwise 0
   inputs: MEK1_2 (activates), ERK1_2 (activates), PDK1 (activates), ERBB3 (activates)
   ERK1_2 activates itself [1]. ERBB3 activates ERK1_2 [1]. MEK1_2 activates ERK1_2 [1, 2].
- ERBB1: level 1 if S_8 = 1 and not (S_7 = 1 or S_14 = 1) or S_11 = 1 and not (S_7 = 1 or S_14 = 1) or S_12 = 1 and not (S_7 = 1 or S_14 = 1); otherwise 0
   inputs: pertuzumab (inhibits), erlotinib (inhibits), ERBB1 (activates), PLCg (activates), EGF (activates)
   ERBB1 positively regulates itself [1]. EGF positively regulates ERBB1 [1, 2, 3, 4]. PLCg activates ERBB1 [1, 7].
- ERBB3: level 1 if S_2 = 1 and not (S_7 = 1 or S_14 = 1) or S_13 = 1 and not (S_7 = 1 or S_14 = 1); otherwise 0
   inputs: pertuzumab (inhibits), erlotinib (inhibits), HRG (activates), ERBB3 (activates)
   ERBB3 positvely self-regulates [1]. HRG activates ERBB3 [1, 4]. The drug er
- p70S6K: level 1 if S_6 = 1 or S_4 = 1 or S_10 = 1 or S_15 = 1; otherwise 0
   inputs: ERK1_2 (activates), AKT (activates), p70S6K (activates), mTOR (activates)
   p70S6K activates itself [1]. AKT activates p70S6K [1, 2]. ERK1_2 activates p70S6K [1, 3].

This is SKBR3 Breast Cell Line Short-term ErbB Network (SBML model, repository sybila/bn-ck-analysis).

Publication: PMID 24970389

Background Despite promising progress in targeted breast cancer therapy, drug resistance remains challenging. The monoclonal antibody drugs trastuzumab and pertuzumab as well as the small molecule inhibitor erlotinib were designed to prevent ErbB-2 and ErbB-1 receptor induced deregulated protein signalling, contributing to tumour progression. The oncogenic potential of ErbB receptors unfolds in case of overexpression or mutations. Dimerisation with other receptors allows to bypass pathway blockades. Our intention is to reconstruct the ErbB network to reveal resistance mechanisms. We used longitudinal proteomic data of ErbB receptors and downstream targets in the ErbB-2 amplified breast cancer cell lines BT474, SKBR3 and HCC1954 treated with erlotinib, trastuzumab or pertuzumab, alone or combined, up to 60 minutes and 30 hours, respectively. In a Boolean modelling approach, signalling networks were reconstructed based on these data in a cell line and time course specific manner, including prior literature knowledge. Finally, we simulated network response to inhibitor combinations to detect signalling nodes reflecting growth inhibition. Results The networks pointed to cell line specific activation patterns of the MAPK and PI3K pathway. In BT474, the PI3K signal route was favoured, while in SKBR3, novel edges highlighted MAPK signalling. In HCC1954, the inferred edges stimulated both pathways. For example, we uncovered feedback loops amplifying PI3K signalling, in line with the known trastuzumab resistance of this cell line. In the perturbation simulations on the short-term networks, we analysed ERK1/2, AKT and p70S6K. The results indicated a pathway specific drug response, driven by the type of growth factor stimulus. HCC1954 revealed an edgetic type of PIK3CA-mutation, contributing to trastuzumab inefficacy. Drug impact on the AKT and ERK1/2 signalling axes is mirrored by effects on RB and RPS6, relating to phenotypic events like cell growth or proliferation. Therefore, we additionally analysed RB and RPS6 in the long-term networks. Conclusions We derived protein interaction models for three breast cancer cell lines. Changes compared to the common reference network hint towards individual characteristics and potential drug resistance mechanisms. Simulation of perturbations were consistent with the experimental data, confirming our combined reverse and forward engineering approach as valuable for drug discovery and personalised medicine.